A biochemical reaction

## Equation
L-Gulonate + NAD+ <=> 3-Dehydro-L-gulonate + NADH + H+

## Compounds
NAD+ (C00003, C21H28N7O14P2)
NADH (C00004, C21H29N7O14P2)
H+ (C00080, H)
3-Dehydro-L-gulonate (C00618, C6H10O7)
L-Gulonate (C00800, C6H12O7)

## Substrate-product pairs
NAD+ / NADH (RC00001)
3-Dehydro-L-gulonate / L-Gulonate (RC00761)

## Pathways
Pentose and glucuronate interconversions (map00040)
Metabolic pathways (map01100)

## Modules
Glucuronate pathway (uronate pathway) (M00014)

Name of this reaction: L-Gulonate:NAD+ 3-oxidoreductase
KEGG reaction R02640

## Enzymes
L-gulonate 3-dehydrogenase (EC 1.1.1.45)

## Orthologs
L-gulonate 3-dehydrogenase (CRYL1, K13247): human CRYL1

## Cross-references
RHEA: 12892
